Reactions and enzymes of one metabolic pathway
- no enzyme assigned; 2-(omega-methylthio)alkylmalate dehydratase (EC 4.2.1.170) [Arabidopsis thaliana IIL1, SSU2, SSU3]: 2-(3-methylthio)propylmalate = 3-(3-methylthio)propylmaleate + H2O
   note: natural substrates
   ids: MetaCyc RXN-18184; BRENDA BS438077
- methylthioalkylmalate synthase (EC 2.3.3.17) [Arabidopsis thaliana MAM1, MAM2, MAM3]: 5-methylthio-2-oxopentanoate + acetyl-CoA + H2O = 2-(3'-methylthiopropyl)malate + CoA
   note: natural substrates
   ids: KEGG R08623; MetaCyc RXNQT-4163; BRENDA BS438895
- methylthioalkylmalate synthase (EC 2.3.3.17) [Arabidopsis thaliana MAM1, MAM2, MAM3]: 6-methylthio-2-oxohexanoate + acetyl-CoA + H2O = 2-(4-methylthiobutyl)malate + CoA
   note: natural substrates
   ids: KEGG R08627; MetaCyc RXNQT-4166; BRENDA BS438966
- methylthioalkylmalate synthase (EC 2.3.3.17) [Arabidopsis thaliana MAM1, MAM2, MAM3]: 7-methylthio-2-oxoheptanoate + acetyl-CoA + H2O = 2-(5-methylthiopentyl)malate + CoA
   note: natural substrates
   ids: KEGG R08631; MetaCyc RXNQT-4169; BRENDA BS438972
- methylthioalkylmalate synthase (EC 2.3.3.17) [Arabidopsis thaliana MAM1, MAM2, MAM3]: 8-methylthio-2-oxooctanoate + acetyl-CoA + H2O = 2-(6-methylthiohexyl)malate + CoA
   note: natural substrates
   ids: KEGG R08640; MetaCyc RXNQT-4172; BRENDA BS438979
- methylthioalkylmalate synthase (EC 2.3.3.17) [Arabidopsis thaliana MAM1, MAM2, MAM3]: 9-methylthio-2-oxononanoate + acetyl-CoA + H2O = 2-(7-methylthiohepyl)malate + CoA
   note: natural substrates
   ids: KEGG R08644; MetaCyc RXNQT-4175; BRENDA BS438985
- no enzyme assigned: 2-[(2'-methylsulfanyl)propyl]maleate + H2O = 3-[(3'-methylsulfanyl)propyl]malate
   note: natural substrates
   ids: MetaCyc RXN-18185
- no enzyme assigned: 2-[(4'-methylsulfanyl)butyl]malate = 2-[(2'-methylsulfanyl)butyl]maleate + H2O
   note: natural substrates
   ids: MetaCyc RXN-18186
- no enzyme assigned: 2-[(5'-methylsulfanyl)pentyl]malate = 2-[(2'-methylsulfanyl)pentyl]maleate + H2O
   note: natural substrates
   ids: MetaCyc RXN-18188
- no enzyme assigned: 2-[(6'-methylsulfanyl)hexyl]malate = 2-[(2'-methylsulfanyl)hexyl]maleate + H2O
   note: natural substrates
   ids: MetaCyc RXN-18190
- no enzyme assigned: 2-[(7'-methylsulfanyl)heptyl]malate = 2-[(2'-methylsulfanyl)heptyl]maleate + H2O
   note: natural substrates
   ids: MetaCyc RXN-18192
-  (EC 2.6.1): 6-(methylsulfanyl)-2-oxohexanoate + proteinogenic amino acid = L-dihomomethionine + 2-oxo carboxylate
   note: natural substrates, generic, protein
   ids: MetaCyc RXNQT-4345
-  (EC 2.6.1): 7-(methylsulfanyl)-2-oxoheptanoate + proteinogenic amino acid = L-trihomomethionine + 2-oxo carboxylate
   note: natural substrates, generic, protein
   ids: MetaCyc RXNQT-4346
-  (EC 2.6.1): 8-(methylsulfanyl)-2-oxooctanoate + proteinogenic amino acid = L-tetrahomomethionine + 2-oxo carboxylate
   note: natural substrates, generic, protein
   ids: MetaCyc RXNQT-4347
-  (EC 2.6.1): 9-(methylsulfanyl)-2-oxononanoate + proteinogenic amino acid = L-pentahomomethionine + 2-oxo carboxylate
   note: natural substrates, generic, protein
   ids: MetaCyc RXNQT-4348
-  (EC 2.6.1): 10-(methylsulfanyl)-2-oxodecanoate + proteinogenic amino acid = L-hexahomomethionine + 2-oxo carboxylate
   note: natural substrates, generic, protein
   ids: MetaCyc RXNQT-4349
- no enzyme assigned: 3-[(3'-methylsulfanyl)propyl]malate + NAD+ = 3-carboxy-6-(methylsulfanyl)-2-oxohexanoate + NADH + H+
   note: natural substrates
   ids: MetaCyc RXN-18208
- no enzyme assigned: 2-[(2'-methylsulfanyl)butyl]maleate + H2O = 3-[(4'-methylsulfanyl)butyl]malate
   note: natural substrates
   ids: MetaCyc RXN-18187
- no enzyme assigned: 2-[(2'-methylsulfanyl)pentyl]maleate + H2O = 3-[(5'-methylsulfanyl)pentyl]malate
   note: natural substrates
   ids: MetaCyc RXN-18189
- no enzyme assigned: 2-[(2'-methylsulfanyl)hexyl]maleate + H2O = 3-[(6'-methylsulfanyl)hexyl]malate
   note: natural substrates
   ids: MetaCyc RXN-18191
- no enzyme assigned: 2-[(2'-methylsulfanyl)heptyl]maleate + H2O = 3-[(7'-methylsulfanyl)heptyl]malate
   note: natural substrates
   ids: MetaCyc RXN-18193
- no enzyme assigned: 3-carboxy-6-(methylsulfanyl)-2-oxohexanoate + H+ = 6-(methylsulfanyl)-2-oxohexanoate + CO2
   note: natural substrates
   ids: MetaCyc RXN-18209
- no enzyme assigned: 3-[(4'-methylsulfanyl)butyl]malate + NAD+ = 3-carboxy-7-(methylsulfanyl)-2-oxoheptanoate + NADH + H+
   note: natural substrates
   ids: MetaCyc RXN-18206
- no enzyme assigned: 3-[(5'-methylsulfanyl)pentyl]malate + NAD+ = 3-carboxy-8-(methylsulfanyl)-2-oxooctanoate + NADH + H+
   note: natural substrates
   ids: MetaCyc RXN-18204
- no enzyme assigned: 3-[(6'-methylsulfanyl)hexyl]malate + NAD+ = 3-carboxy-9-(methylsulfanyl)-2-oxononanoate + NADH + H+
   note: natural substrates
   ids: MetaCyc RXN-18202
- no enzyme assigned: 3-[(7'-methylsulfanyl)heptyl]malate + NAD+ = 3-carboxy-10-(methylsulfanyl)-2-oxodecanoate + NADH + H+
   note: natural substrates
   ids: MetaCyc RXN-18200
- no enzyme assigned: 3-carboxy-7-(methylsulfanyl)-2-oxoheptanoate + H+ = 7-(methylsulfanyl)-2-oxoheptanoate + CO2
   note: natural substrates
   ids: MetaCyc RXN-18207
- no enzyme assigned: 3-carboxy-8-(methylsulfanyl)-2-oxooctanoate + H+ = 8-(methylsulfanyl)-2-oxooctanoate + CO2
   note: natural substrates
   ids: MetaCyc RXN-18205
- no enzyme assigned: 3-carboxy-9-(methylsulfanyl)-2-oxononanoate + H+ = 9-(methylsulfanyl)-2-oxononanoate + CO2
   note: natural substrates
   ids: MetaCyc RXN-18203
- no enzyme assigned: 3-carboxy-10-(methylsulfanyl)-2-oxodecanoate + H+ = 10-(methylsulfanyl)-2-oxodecanoate + CO2
   note: natural substrates
   ids: MetaCyc RXN-18201
Gene names in square brackets are Swiss-Prot proteins with that EC number.

Pathway: aliphatic glucosinolate biosynthesis, side chain elongation cycle (MetaCyc pathway; reactions matched in BKMS-react)